Candidate Homo sapiens genes, from OCR of the figure and alias matching: CISD2, BRCA1, GPX4, ACSL4, PRDX6, MGST3

Caption: BRCA1 mutations (c.3756_3759del) impair the degradation of GPX4, a crucial inhibitor of lipid peroxidation, thereby conferring resistance to ferroptosis. CISD2 mutations (H114C) disrupt mitochondrial iron homeostasis, leading to ROS accumulation and increased ferroptosis sensitivity. Mutant p53 (R245W) activates the Nrf2-ARE pathway, upregulating antioxidant enzymes peroxiredoxin-6 (PRDX6) and microsomal glutathione S-transferase 3 (MGST3), which suppress lipid peroxidation and ferroptotic cell death. These molecular events underscore the complex interplay between tumor genetics and ferroptosis regulation, offering insights into potential therapeutic vulnerabilities in breast cancer treatment
Paper: Genetic mutations governing ferroptosis sensitivity and resistance: a precision approach to cancer therapy. Peyman Tabnak, et al. Cell Death Dis. 2026 Dec;17(1). PMC13315318, F6
Pathway figure: Ferroptosis regulation and genetic mutations in breast cancer
